A KEGG ortholog group

Pathways
  Biofilm formation - Vibrio cholerae (map05111)

Functional classification
  KEGG Orthology (KO) > Brite Hierarchies > Protein families: signaling and cellular processes > Secretion system
  Secretion system > Type II secretion system > MSHA pilus biogenesis protein

Name of this ortholog: MSHA pilin protein MshA
KEGG ortholog K10924
Symbol: mshA

Cross-references
  COG: COG2165

References
  Jonson G et al. Cloning and sequencing of Vibrio cholerae mannose-sensitive haemagglutinin pilin gene: localization of mshA within a cluster of type 4 pilin genes. Mol Microbiol 13:109-18 (1994) PMID:7984085
